Ortholog: 3-phytase
KEGG ortholog K01083
EC: 3.1.3.8

Reactions catalysed
Phytic acid + H2O <=> D-myo-Inositol 1,2,4,5,6-pentakisphosphate + Orthophosphate (R03371)

Pathways
Inositol phosphate metabolism (map00562)
Metabolic pathways (map01100)

Functional classification
Enzymes > 3. Hydrolases > 3.1  Acting on ester bonds > 3.1.3  Phosphoric-monoester hydrolases > 3.1.3.8  3-phytase

Genes in model organisms
Bacillus subtilis subsp. subtilis 168: phy

Cross-references
GO: 0016158
